Receptor: Chrna5
Organism: Mus musculus
Protein name: Neuronal acetylcholine receptor subunit alpha-5

Ligands in cell-cell communication lists:
- Slurp1 (Secreted Ly-6/uPAR-related protein 1): listed by CellChatDB v2, OmniPath ligrecextra; SLURP signalling; secreted signaling; KEGG: mmu04080
- Slurp2 (Secreted Ly-6/uPAR domain-containing protein 2): listed by CellChatDB v2, OmniPath ligrecextra; SLURP signalling; secreted signaling; KEGG: mmu04080
- Acetylcholine: listed by MEBOCOST; metabolite transporter
- Ach (made or released through Chat+Slc18a3): listed by NeuronChatDB; Neurotransmitter
- Ethanol: listed by MEBOCOST; metabolite transporter; PMID 29944862